Schematic demonstration of TCR signaling
T-cell receptor-engineered T cells for cancer treatment: current status and future directions. Yu Ping, et al. Protein Cell. 2018 Mar;9(3):254-266. PMC5829268, F2

Schematic demonstration of TCR signaling. T cells recognize pMHC complexes through the TCR-CD3 cluster. Several classes of proteins are then recruited to the plasma membrane by the activated receptors and participate in signal propagation. Phospholipase C-γ1 (PLC-γ1) cleaves molecules of the membrane phospholipid phosphatidylinositol bisphosphate (PIP2) into inositol triphosphate (IP3) and diacylglycerol (DAG). The interaction of IP3 with its receptors in the endoplasmic reticulum up-regulates the level of Ca2+ in the cytosol, further activating the Ca2+-binding protein calmodulin. NFAT, as a nuclear factor of activated T cells, is regulated by the calcium pathway. DAG is primarily involved in the activation of the Ras/Erk pathway. T cells are activated though these signaling pathways, releasing IFN-γ, Granzyme B, IL-2, and so on

Text mining of the figure suggests these Homo sapiens genes: LAT, GRB2, ZAP70, IL2, FOS, JUN
